# GltC2 - Bacillales

Organism: Bacillales
Source: RegPrecise 3
Regulator type: Transcription factor
Regulation mode: activator
Genomes: Bacillus clausii KSM-K16 (2 genes); Bacillus halodurans C-125 (2 genes); Paenibacillus sp. JDR-2 (2 genes)
Most common sites: ATTTTATAATTAAGT, ACTTAATTATAAAAT, ATTTTATAATTAAAT, ATTTAATTATAAAAT, ATATTAATATCAAAT, ATTTGATATTAATAT

Regulated gene orthologs, most conserved first:
- gltC2 (Transcriptional activator of glutamate synthase, LysR family): 3 of 3 genomes (ABC3391, BH2102, Pjdr2_1709)
- gdhA (NADP-specific glutamate dehydrogenase (EC 1.4.1.4)): 3 of 3 genomes (ABC3392, BH2101, Pjdr2_1708)

Biological process: Glutamate metabolism
Effector: Glutamate; 2-oxoglutarate; RocG, glutamate dehydrogenase
Regulator family: LysR
